Type: synthetic organic

Targets:
- KIT proto-oncogene, receptor tyrosine kinase [KIT] (inhibitor, inhibition; pIC50 6.6; human; PMID 15705896)
- platelet derived growth factor receptor alpha [PDGFRA] (inhibitor, inhibition, selective; pIC50 8.0; human; PMID 15705896)
- platelet derived growth factor receptor beta [PDGFRB] (inhibitor, inhibition, selective; pIC50 9.0; human; PMID 15705896)

Ligand: CP-673451